New insights into host–pathogen interactions during Entamoeba histolytica liver infection
New insights into host–pathogen interactions during Entamoeba histolytica liver infection. D. M. Faust, et al. Eur J Microbiol Immunol (Bp). 2011 Mar;1(1):10-18. PMC3894810, F5

E. histolytica interference with cell adhesion signalling may induce cell death. The scheme summarizes the levels at which E. histolytica may interfere with target cell integrin-mediated cell adhesion signalling, here LSEC. Several relevant virulence factors are presented: Gal/GalNAc lectin and KERP-1 []. Host cell receptors for both amoebic molecules remain to be identified. Amoebic β2-integrin like molecule (β2-like EhR) shown to bind to intercellular adhesion molecules ICAM-1 and -2 [] whose expression is induced in activated endothelial cells. RGD motif containing proteins, like the ECM component fibronectin expressed by LSEC, may serve as binding sites for β1 integrin-like fibronectin receptor β1EhFNR which shares a high degree of homology with the intermediate Gal/GalNAc lectin subunits Igl1 and Igl2 ([] and references therein). Interaction may reinforce trophozoite adherence and eventually compete with integrins for RGD ligands, thus interfering with LSEC adhesion signalling. The immuno-dominant amoeba protein M17 [] may be involved in recognition of phosphatidyl-serine (PS) exposed at the surface of apoptotic cells, which are preferentially phagocytosed by amoebae. Pore-forming amoebapore proteins (AP) though involved in lysis of other host cells and ALA, are not essential for LSEC apoptosis and death. The calcium-binding proteins Grainin-1 and -2 (Gr) are found in secreted granules, but their potential role in LSEC killing has not been elucidated so far. Cysteine proteases, among which CP-A5, present at the trophozoite surface or released into the extracellular medium, are implicated in ECM degradation. The pro-form of CP-A5, localized in secreted and surface-bound fractions, contains a RGD sequence that confers to this protein a protease activity-independent additional function in adherence and host cell inflammatory response induction; binding to integrin αvβ3 from colonic enterocyte cells has been found [], potential receptors on LSEC are not characterized. Activation of vascular endothelial cell G-protein coupled receptors, like the protease-activated receptors (PAR), by pathogen-encoded CPs have been described for several microorganisms, including African trypanosome parasites. Anchorage-dependent survival of adherent cells relies on the activity of the integrin-mediated signal transduction pathway, regulating cell survival/death signalling activities and cytoskeleton organization. LSEC death results from abrogation of adhesion signalling leading to diminished adhesion, to inactivation of survival and to activity of cell death pathways. Loss of adhesion may in turn trigger apoptosis (anoikis). Elements intervening in E. histolytica contact-dependent apoptosis of LSEC were inferred from data obtained with the human lymphoma line Jurkat [–]. Upon contact with trophozoites, the protein tyrosine phosphorylation level rapidly decreases and the concentration of free intracellular calcium drastically rises. The initial trigger for both events remain yet unknown. Calcium-dependent activation of calpain in turn activates caspase-3 responsible for the execution of the apoptotic program. Calpain activity may also account for necrotic cell death and diminished protein phosphorylation levels, by cleavage-dependent activation of protein tyrosine phosphatase PTP1B. Amoeba-induced activity of calpain, caspase-3 and PTP1B and several other protein tyrosine phosphatases as well as increased calcium levels may negatively modulate integrin/FA pathway activity

Possible Homo sapiens genes, matched automatically to the figure's text: CP, CPA5, ICAM1
